Reaction: a di-trans,poly-cis-dolichyl phosphate + an alpha-D-Man-(1->2)-alpha-D-Man-(1->2)-alpha-D-Man-(1->3)-[alpha-D-Man-(1->2)-alpha-D-Man-(1->3)-alpha-D-Man-(1->6)]-beta-D-Man-(1->4)-beta-D-GlcNAc-(1->4)-alpha-D-GlcNAc-diphospho-di-trans,poly-cis-dolichol = a di-trans,poly-cis-dolichyl beta-D-mannosyl phosphate + an alpha-D-Man-(1->2)-alpha-D-Man-(1->2)-alpha-D-Man-(1->3)-[alpha-D-Man-(1->3)-alpha-D-Man-(1->6)]-beta-D-Man-(1->4)-beta-D-GlcNAc-(1->4)-alpha-D-GlcNAc-diphospho-di-trans,poly-cis-dolichol
Not balanced or not checked.
Compounds:
- a di-trans,poly-cis-dolichyl phosphate (MNXM1560871; rheaP:19498)
- an alpha-D-Man-(1->2)-alpha-D-Man-(1->2)-alpha-D-Man-(1->3)-[alpha-D-Man-(1->2)-alpha-D-Man-(1->3)-alpha-D-Man-(1->6)]-beta-D-Man-(1->4)-beta-D-GlcNAc-(1->4)-alpha-D-GlcNAc-diphospho-di-trans,poly-cis-dolichol (MNXM1560888; rheaP:19518)
- a di-trans,poly-cis-dolichyl beta-D-mannosyl phosphate (MNXM1560874; rheaP:19501)
- an alpha-D-Man-(1->2)-alpha-D-Man-(1->2)-alpha-D-Man-(1->3)-[alpha-D-Man-(1->3)-alpha-D-Man-(1->6)]-beta-D-Man-(1->4)-beta-D-GlcNAc-(1->4)-alpha-D-GlcNAc-diphospho-di-trans,poly-cis-dolichol (MNXM1560887; rheaP:19517)

The same reaction in each source database:
- Rhea: an alpha-D-Man-(1->2)-alpha-D-Man-(1->2)-alpha-D-Man-(1->3)-[alpha-D-Man-(1->3)-alpha-D-Man-(1->6)]-beta-D-Man-(1->4)-beta-D-GlcNAc-(1->4)-alpha-D-GlcNAc-diphospho-di-trans,poly-cis-dolichol + a di-trans,poly-cis-dolichyl beta-D-mannosyl phosphate = an alpha-D-Man-(1->2)-alpha-D-Man-(1->2)-alpha-D-Man-(1->3)-[alpha-D-Man-(1->2)-alpha-D-Man-(1->3)-alpha-D-Man-(1->6)]-beta-D-Man-(1->4)-beta-D-GlcNAc-(1->4)-alpha-D-GlcNAc-diphospho-di-trans,poly-cis-dolichol + a di-trans,poly-cis-dolichyl phosphate + H(+)

Names: dolichyl-P-Man:Man6GlcNAc2-PP-dolichol alpha-1,2-mannosyltransferase
EC numbers: 2.4.1.259 (dolichyl-P-Man:Man6GlcNAc2-PP-dolichol alpha-1,2-mannosyltransferase)
Source identifiers: Rhea 29531
MetaNetX MNXR166585
